Modulation of Adult Leydig Cell Function Subsequent to Alterations in the Fetal Testis Protome
Adverse outcome pathway 68, AOP-Wiki. Short name: Decreased Fetal Testosterone 3

Events in order:
1. Molecular initiating event: Decreased testosterone by the fetal Leydig cells, Alterations in the fetal testis proteome [molecular level]
2. Key event: Decreased testosterone by the fetal Leydig cells, Increased COUP-TFII in fetal Leydig cells [cellular level]
3. Key event: Decreased testosterone by the fetal Leydig cells, Dysgenesis of fetal Leydig cells [organ level]
4. Key event: Decreased, Chicken Ovalbumin Upstream Promoter Transcription Factor II (COUP-TFII) [cellular level]
5. Adverse outcome: Decreased sperm quantity / quality in the adult, Decreased fertility [individual level]

Taxa (evidence): Rattus norvegicus (high)
Life stages: Foetal (high), Adult, reproductively mature (moderate)
Sex: Male (high)